Reaction: CO2 (MNXM13) + 3-methylsulfanylpropanal (MNXM6829) = H(+) (MNXM1) + 4-methylsulfanyl-2-oxobutanoate (MNXM276)
Mass and charge balanced.
Compounds:
- CO2 (MNXM13; chebi:16526), CO2, charge 0, SMILES O=C=O
- 3-methylsulfanylpropanal (MNXM6829; chebi:49017), C4H8OS, charge 0, SMILES CSCCC=O
- H(+) (MNXM1; mnx:PROTON), H, charge 1, SMILES [H+]
- 4-methylsulfanyl-2-oxobutanoate (MNXM276; chebi:16723), C5H7O3S, charge -1, SMILES CSCCC(=O)C(=O)[O-]

The same reaction in each source database:
- MetaCyc: H+ + 4-(methylsulfanyl)-2-oxobutanoate => 3-(methylsulfanyl)propanal + CO2
- Rhea: 4-methylsulfanyl-2-oxobutanoate + H(+) = 3-methylsulfanylpropanal + CO2
- ModelSEED: H+ + 4-methylthio 2-oxobutyrate = CO2 + MTAL

Names: RXN-7704.c; decarboxylase; pyruvate decarboxylase
EC numbers: 4.1.1.1 (pyruvate decarboxylase)
Source identifiers: MetaCyc RXN-7704, Rhea 55076, ModelSEED rxn11345
MetaNetX MNXR122006
